Enzyme class EC 4.2.2.-: Lyases > Carbon-oxygen lyases > Acting on polysaccharides

Members:

- EC 4.2.2.1: hyaluronate lyase. [hyaluronan](n) = n 3-(4-deoxy-beta-D-gluc-4-enuronosyl)-N-acetyl-D-glucosamine + H2O
- EC 4.2.2.2: pectate lyase. Eliminative cleavage of (1->4)-alpha-D-galacturonan to give oligosaccharides with 4-deoxy-alpha-D-galact-4-enuronosyl groups at their non-reducing ends
- EC 4.2.2.3: mannuronate-specific alginate lyase. Eliminative cleavage of alginate to give oligosaccharides with 4-deoxy-alpha-L-erythro-hex-4-enuronosyl groups at their non-reducing ends and beta-D-mannuronate at their reducing end
- EC 4.2.2.4: Transferred entry: 4.2.2.20 (chondroitin-sulfate-ABC endolyase) and 4.2.2.21 (chondroitin-sulfate-ABC exolyase)
- EC 4.2.2.5: chondroitin AC lyase. Eliminative degradation of polysaccharides containing 1,4-beta-D-hexosaminyl and 1,3-beta-D-glucuronosyl linkages to disaccharides containing 4-deoxy-beta-D-gluc-4-enuronosyl groups
- EC 4.2.2.6: oligogalacturonide lyase. 4-(4-deoxy-alpha-D-galact-4-enuronosyl)-D-galacturonate = 2 5-dehydro-4-deoxy-D-glucuronate
- EC 4.2.2.7: heparin lyase. Eliminative cleavage of polysaccharides containing (1->4)-linked D-glucuronate or L-iduronate residues and (1->4)-alpha-linked 2-sulfoamino-2-deoxy-6-sulfo-D-glucose residues to give oligosaccharides with terminal 4-deoxy-alpha-D-gluc-4-enuronosyl groups at their non-reducing ends
- EC 4.2.2.8: heparin-sulfate lyase. Elimination of sulfate, appears to act on linkages between N-acetyl-D-glucosamine and uronate. Product is an unsaturated sugar
- EC 4.2.2.9: pectate disaccharide-lyase. [(1->4)-alpha-D-galacturonosyl](n) = 4-(4-deoxy-alpha-D-galact-4-enuronosyl)-D-galacturonate + [(1->4)-alpha-D-galacturonosyl](n-2)
- EC 4.2.2.10: pectin lyase. Eliminative cleavage of (1->4)-alpha-D-galacturonan methyl ester to give oligosaccharides with 4-deoxy-6-O-methyl-alpha-D-galact-4-enuronosyl groups at their non-reducing ends
- EC 4.2.2.11: guluronate-specific alginate lyase. Eliminative cleavage of alginate to give oligosaccharides with 4-deoxy-alpha-L-erythro-hex-4-enuronosyl groups at their non-reducing ends and alpha-L-guluronate at their reducing end
- EC 4.2.2.12: xanthan lyase. Eliminative cleavage of the terminal beta-D-mannosyl-(1->4)-beta-D-glucuronosyl linkage of the side-chain of the polysaccharide xanthan, leaving a 4-deoxy-alpha-L-threo-hex-4-enuronosyl group at the terminus of the side-chain
- EC 4.2.2.13: exo-(1->4)-alpha-D-glucan lyase. linear alpha-glucan = (n-1) 1,5-anhydro-D-fructose + D-glucose
- EC 4.2.2.14: glucuronan lyase. Eliminative cleavage of (1->4)-beta-D-glucuronans to give oligosaccharides with 4-deoxy-beta-D-gluc-4-enuronosyl groups at their non-reducing ends. Complete degradation of glucuronans results in the formation of tetrasaccharides
- EC 4.2.2.15: anhydrosialidase. Elimination of alpha-sialyl groups in N-acetylneuraminic acid glycosides, releasing 2,7-anhydro-alpha-N-acetylneuraminate
- EC 4.2.2.16: levan fructotransferase (DFA-IV-forming). Produces di-beta-D-fructofuranose 2,6':2',6-dianhydride (DFA IV) by successively eliminating the diminishing (2->6)-beta-D-fructan (levan) chain from the terminal D-fructosyl-D-fructosyl disaccharide
- EC 4.2.2.17: inulin fructotransferase (DFA-I-forming). Produces alpha-D-fructofuranose beta-D-fructofuranose 1,2':2,1'-dianhydride (DFA I) by successively eliminating the diminishing (2->1)-beta-D-fructan (inulin) chain from the terminal D-fructosyl-D-fructosyl disaccharide
- EC 4.2.2.18: inulin fructotransferase (DFA-III-forming). Produces alpha-D-fructofuranose beta-D-fructofuranose 1,2':2,3'-dianhydride (DFA III) by successively eliminating the diminishing (2->1)-beta-D-fructan (inulin) chain from the terminal D-fructosyl-D-fructosyl disaccharide
- EC 4.2.2.19: chondroitin B lyase. Eliminative cleavage of dermatan sulfate containing (1->4)-beta-D-hexosaminyl and (1->3)-beta-D-glucurosonyl or (1->3)-alpha-L-iduronosyl linkages to disaccharides containing 4-deoxy-beta-D-gluc-4-enuronosyl groups to yield a 4,5-unsaturated dermatan-sulfate disaccharide (DeltaUA-GalNAc-4S)
- EC 4.2.2.20: chondroitin-sulfate-ABC endolyase. Endolytic cleavage of (1->4)-beta-galactosaminic bonds between N-acetylgalactosamine and either D-glucuronic acid or L-iduronic acid to produce a mixture of Delta(4)-unsaturated oligosaccharides of different sizes that are ultimately degraded to Delta(4)-unsaturated tetra- and disaccharides
- EC 4.2.2.21: chondroitin-sulfate-ABC exolyase. Exolytic removal of Delta(4)-unsaturated disaccharide residues from the non-reducing ends of both polymeric chondroitin/dermatan sulfates and their oligosaccharide fragments
- EC 4.2.2.22: pectate trisaccharide-lyase. eliminative cleavage of unsaturated trigalacturonate as the major product from the reducing end of polygalacturonic acid/pectate
- EC 4.2.2.23: rhamnogalacturonan endolyase. Endotype eliminative cleavage of L-alpha-rhamnopyranosyl-(1->4)-alpha-D-galactopyranosyluronic acid bonds of rhamnogalacturonan I domains in ramified hairy regions of pectin leaving L-rhamnopyranose at the reducing end and 4-deoxy-4,5-unsaturated D-galactopyranosyluronic acid at the non-reducing end
- EC 4.2.2.24: rhamnogalacturonan exolyase. Exotype eliminative cleavage of alpha-L-rhamnopyranosyl-(1->4)-alpha-D-galactopyranosyluronic acid bonds of rhamnogalacturonan I oligosaccharides containing alpha-L-rhamnopyranose at the reducing end and 4-deoxy-4,5-unsaturated D-galactopyranosyluronic acid at the non-reducing end. The products are the disaccharide 2-O-(4-deoxy-beta-L-threo-hex-4-enopyranuronosyl)-alpha-L-rhamnopyranose and the shortened rhamnogalacturonan oligosaccharide containing one 4-deoxy-4,5-unsaturated D-galactopyranosyluronic acid at the non-reducing end
- EC 4.2.2.25: gellan lyase. Eliminative cleavage of beta-D-glucopyranosyl-(1->4)-beta-D-glucopyranosyluronate bonds of gellan backbone releasing tetrasaccharides containing a 4-deoxy-4,5-unsaturated D-glucopyranosyluronic acid at the non-reducing end. The tetrasaccharide produced from deacetylated gellan is beta-D-4-deoxy-Delta(4)-GlcAp-(1->4)-beta-D-Glcp-(1->4)-alpha-L-Rhap-(1->3)-beta-D-Glcp
- EC 4.2.2.26: oligo-alginate lyase. Cleavage of 4-deoxy-alpha-L-erythro-hex-4-enopyranuronoside oligosaccharides into 4-deoxy-alpha-L-erythro-hex-4-enopyranuronate monosaccharides
- EC 4.2.2.27: pectin monosaccharide-lyase. [(1->4)-alpha-D-galacturonosyl methyl ester](n) = [(1->4)-alpha-D-galacturonosyl methyl ester](n-1) + 4-deoxy-6-O-methyl-L-threo-hex-4-enopyranuronate
- EC 4.2.2.28: alpha-L-rhamnosyl-(1->4)-beta-D-glucuronate lyase. alpha-L-rhamnosyl-(1->4)-D-glucuronate = 4-deoxy-L-threo-hex-4-enopyranuronate + L-rhamnopyranose
- EC 4.2.2.29: peptidoglycan lytic transglycosylase. a peptidoglycan chain = a peptidoglycan chain with N-acetyl-1,6-anhydromuramyl-[peptide] at the reducing end + a peptidoglycan chain with N-acetylglucosamine at the non-reducing end
- EC 4.2.2.n1: peptidoglycan lytic exotransglycosylase. Exolytic cleavage of the (1->4)-beta-glycosidic linkage between N-acetylmuramic acid (MurNAc) and N-acetylglucosamine (GlcNAc) residues in peptidoglycan, from either the reducing or the non-reducing ends of the peptidoglycan chains, with concomitant formation of a 1,6-anhydrobond in the MurNAc residue
- EC 4.2.2.n2: peptidoglycan lytic endotransglycosylase. Endolytic cleavage of the (1->4)-beta-glycosidic linkage between N-acetylmuramic acid (MurNAc) and N-acetylglucosamine (GlcNAc) residues in peptidoglycan with concomitant formation of a 1,6-anhydrobond in the MurNAc residue
